Organism: Homo sapiens

Complexes listed under this subunit:
1. [this subunit] x2 [PDB; PDB:6jgz, PDB:6w1n, PDB:6pv6, PDB:6jhn, PDB:7jmj, PDB:5l1d, PDB:7jmh, PDB:6x34]
2. [this subunit] x4, RYR2 x4 [PDB; PDB:8uxh, PDB:8uxe, PDB:8uxi, PDB:7u9r, PDB:8uq3, PDB:7u9z, PDB:7ua5, PDB:8uxc]

Subunit: FKBP1B